Pathway figure: ABA biosynthetic pathways and inhibitors of NCED
Paper: Chemical Manipulation of Abscisic Acid Signaling: A New Approach to Abiotic and Biotic Stress Management in Agriculture. Kamalani Achala H. Hewage, et al. Adv Sci (Weinh). 2020 Sep;7(18):2001265. PMC7509701, Figure 5

Caption: ABA biosynthetic pathways and inhibitors of NCED. 9‐cis‐epoxycarotenoid dioxygenases (NCEDs) are attractive targets for chemical modulation in the ABA biosynthesis pathway. The arrows in red represent the processes that can be suppressed by the indicated inhibitors or other modulators. MEP: plastidal 2‐C‐methyl‐d‐erythritol‐4‐phosphate pathway; ZEP, ABA1: zeaxanthin epoxidase; NSY, ABA4: neoxanthin synthase; VDE: violaxanthin de‐epoxidase; SDR/ABA2: short‐chain alcohol dehydrogenase/reductase; AAOs, ABA3: abscisic aldehyde oxidases; MoCo: molybdenum cofactor; IPP: isopentenyl diphosphate.
